Compound: 1-Alkyl-2-acylglycerophosphoethanolamine
KEGG compound C04475
Also called: 1-Radyl-2-acyl-sn-glycero-3-phosphoethanolamine; 1-Organyl-2-acyl-sn-glycero-3-phosphoethanolamine; O-1-Alkyl-2-acyl-sn-glycero-3-phosphoethanolamine; 2-Acyl-1-alkyl-sn-glycero-3-phosphoethanolamine; Plasmanylethanolamine

[Properties]
- Formula: C6H12NO7PR2

[Reactions]
- 1-Alkyl-2-acylglycerophosphoethanolamine + 2 Ferrocytochrome b5 + Oxygen + 2 H+ <=> O-1-Alk-1-enyl-2-acyl-sn-glycero-3-phosphoethanolamine + 2 Ferricytochrome b5 + 2 H2O (R04571, EC 1.14.19.77)
- 1-Radyl-2-acyl-sn-glycero-3-phosphocholine + 1-Alkyl-2-lyso-sn-glycero-3-phosphoethanolamine <=> 1-Alkyl-2-acylglycerophosphoethanolamine + 1-Organyl-2-lyso-sn-glycero-3-phosphocholine (R04721, EC 2.3.1.148)
- CDP-ethanolamine + 1-Alkyl-2-acylglycerol <=> CMP + 1-Alkyl-2-acylglycerophosphoethanolamine (R06364, EC 2.7.8.1)

[Pathways]
- Ether lipid metabolism (map00565)
- Metabolic pathways (map01100)

[Classification]
- Lipids > GP  Glycerophospholipids > GP02 Glycerophosphoethanolamines > GP0202 1-alkyl,2-acylglycerophosphoethanolamines

[Comment]
- Generic compound in reaction hierarchy

[Cross-references]
- PubChem: 7095
- ChEBI: 36712
